FREM1: innate immunity interactions
Curated in InnateDB. Organism: Homo sapiens.

FREM1 interacts with IL1R1 (physical association). coimmunoprecipitation, epithelial cell, cervical cancer cell line, PMID 19940113